# PreQ1 regulon

Organism: Haemophilus influenzae Rd KW20
Source: RegPrecise 3
Regulator type: RNA regulatory element
Size: 3 genes in 1 operons
Method: comparative genomics reconstruction; positions are relative to the first gene's start codon

Regulated operons:
- queC-queD-queE. Element: ACCCCCCGTAGTTCG... at -47 (score 42). Genes: queC (HI1191): Queuosine Biosynthesis QueC ATPase; queD (HI1190): Queuosine biosynthesis QueD, PTPS-I; queE (HI1189): Queuosine Biosynthesis QueE Radical SAM.

Biological process: Queuosine biosynthesis
Effector: Pre-queuosine1
Regulator family: RF00522
Regulog: PreQ1 - Pasteurellales
